N-Acetyl-beta-D-glucosaminyl-(1->3)-N-acetyl-D-galactosaminyl-R
KEGG compound C01306
Also called: N-Acetyl-beta-D-glucosaminyl-(1->3)-N-acetyl-alpha-D-galactosaminyl-R; Core 3

Properties
- Formula: C16H27N2O11R

Reactions
- UDP-N-acetyl-alpha-D-glucosamine + N-Acetyl-alpha-D-galactosaminyl-polypeptide <=> UDP + N-Acetyl-beta-D-glucosaminyl-(1->3)-N-acetyl-D-galactosaminyl-R (R03513, EC 2.4.1.147)
- UDP-N-acetyl-alpha-D-glucosamine + N-Acetyl-beta-D-glucosaminyl-(1->3)-N-acetyl-D-galactosaminyl-R <=> UDP + N-Acetyl-beta-D-glucosaminyl-(1->6)-[N-acetyl-beta-D-glucosaminyl-(1->3)]-N-acetyl-alpha-D-galactosaminyl-R (R03514, EC 2.4.1.148)

Pathways
- Mucin type O-glycan biosynthesis (map00512)
- Metabolic pathways (map01100)

Comment
- Generic compound in reaction hierarchy
- R = Ser/Thr residue of glycoprotein
- Same as: G00028

Cross-references
- PubChem: 4523
